Phenetidine
Homo sapiens, Comparative Toxicogenomics Database, MeSH D010628

Interactions in context:
- Phenetidine results in decreased expression of and results in decreased activity of PTGS2 protein (PMID 14592552)
